MNXR204631: reaction in the MetaNetX namespace

Reaction: Donepezil Metabolite M13 [side 1] + H(+) [side 1] + ADP [side 1] + phosphate [side 1] = Donepezil Metabolite M13 [side 2] + ATP [side 1] + H2O [side 1]
Mass and charge balanced. Transport between compartments.
Compounds:
- Donepezil Metabolite M13 (MNXM1560599; vmhM:dnpz_m13), C28H33NO9, charge 0, SMILES O=C1C2=CC(O[C@@H]3O[C@H](C(=O)O)[C@@H](O)[C@H](O)[C@H]3O)=C(O)C=C2CC1CC1CCN(CC2=CC=CC=C2)CC1
- H(+) (MNXM1; mnx:PROTON), H, charge 1, SMILES [H+]
- ADP (MNXM40333; chebi:456216), C10H12N5O10P2, charge -3, SMILES NC1=NC=NC2=C1N=CN2[C@@H]1O[C@H](COP(=O)([O-])OP(=O)([O-])[O-])[C@@H](O)[C@H]1O
- phosphate (MNXM9; chebi:43474), HO4P, charge -2, SMILES [H]OP(=O)([O-])[O-]
- ATP (MNXM3; chebi:30616), C10H12N5O13P3, charge -4, SMILES NC1=NC=NC2=C1N=CN2[C@@H]1O[C@H](COP(=O)([O-])OP(=O)([O-])OP(=O)([O-])[O-])[C@@H](O)[C@H]1O
- H2O (WATER; mnx:WATER), H2O, charge 0, SMILES [H]O[H]

The same reaction in each source database:
- VMH DNPZ_M13abc: Water [cytosol] + ATP [cytosol] + Donepezil Metabolite M13 [extracellular] => h [cytosol] + ADP [cytosol] + hydrogenphosphate [cytosol] + Donepezil Metabolite M13 [cytosol]
